MNXR150050: reaction in the MetaNetX namespace

Reaction: 2,6,7,4'-tetrahydroxyisoflavanone (MNXM5445) + an oxidized flavin (MNXM729100) + H2O (WATER) = (2S)-6,7,4'-trihydroxyflavanone (MNXM5563) + a reduced flavin (MNXM728238) + O2 (MNXM735438)
Not balanced or not checked.
Compounds:
- 2,6,7,4'-tetrahydroxyisoflavanone (MNXM5445; chebi:80397), C15H12O6, charge 0, SMILES O=C1C2=CC(O)=C(O)C=C2OC(O)C1C1=CC=C(O)C=C1
- an oxidized flavin (MNXM729100; chebi:60531), C12H8N4O2*, charge -1, SMILES [*]N1C2=CC(C)=C(C)C=C2N=C2C(=O)[N-]C(=O)N=C21
- H2O (WATER; mnx:WATER), H2O, charge 0, SMILES [H]O[H]
- (2S)-6,7,4'-trihydroxyflavanone (MNXM5563; metacycM:CPD-6996), C15H12O5, charge 0, SMILES O=C1C[C@@H](C2=CC=C(O)C=C2)OC2=CC(O)=C(O)C=C12
- a reduced flavin (MNXM728238; chebi:62787), C12H11N4O2*, charge 0, SMILES [*]N1C2=CC(C)=C(C)C=C2NC2=C1NC(=O)NC2=O
- O2 (MNXM735438; chebi:15379), O2, charge 0, SMILES O=O
EC numbers: 1.14.14

The same reaction in each source database:
- MetaCyc RXN-7655: (2S)-6,7,4'-trihydroxyflavanone + a reduced [NADPH-hemoprotein reductase] + dioxygen => 2,6,7,4'-tetrahydroxyisoflavanone + an oxidized [NADPH-hemoprotein reductase] + H2O
